MNXR203526: valine amidinotransferase

Reaction: N-amidino-L-cysteine + L-ornithine = L-cysteine + L-arginine
Mass and charge balanced.
Compounds:
- N-amidino-L-cysteine (MNXM1411981; chebi:232115), C4H9N3O2S, charge 0, SMILES NC(=[NH2+])N[C@@H](CS)C(=O)[O-]
- L-ornithine (MNXM741175; chebi:46911), C5H13N2O2, charge 1, SMILES [NH3+]CCC[C@H]([NH3+])C(=O)[O-]
- L-cysteine (MNXM738068; chebi:35235), C3H7NO2S, charge 0, SMILES [NH3+][C@@H](CS)C(=O)[O-]
- L-arginine (MNXM739527; chebi:32682), C6H15N4O2, charge 1, SMILES NC(=[NH2+])NCCC[C@H]([NH3+])C(=O)[O-]
EC numbers: 2.1.4.4 (valine amidinotransferase)

The same reaction in each source database:
- Rhea 82219: L-cysteine + L-arginine = N-amidino-L-cysteine + L-ornithine
